# PPP3CA
Organism: Homo sapiens

Complexes listed under this subunit:
1. PPP3CA x2 [PDB; PDB:5c1v]
2. RCAN1, PPP3CA [PDB; PDB:6uuq]
3. PPP3CA, PPP3R2 [KEGG-MEDICUS]
4. NFATC1, PPP3R1, PPP3CA [PDB; PDB:5sve]
5. AKAP5, PPP3R1 x2, PPP3CA x2 [PDB; PDB:3ll8]
6. PPIA x2, PPP3R1 x2, PPP3CA x2 [PDB; PDB:1mf8, PDB:1m63]
7. SLC9A1, PPP3R1, PPP3CA [PDB; PDB:6nuc, PDB:6nuf, PDB:6nuu]
8. HT_DM_Cluster522: PPP3CB, PPP3CC, PPP3CA [Compleat; PMID 22036573]
9. PI4KA x2, PPP3R1 x2, PPP3CA x2, TTC7B x2, HYCC1 x2 [PDB; PDB:9b9g]
10. PPP3 (Calcineurin): PPP3CB, PPP3CC, PPP3R1, PPP3CA, PPP3R2 [SPIKE]
11. Calcineurin-FKBP12 complex: FKBP1A, PPP3R1, PPP3CA [CORUM; PMID 8524402]
12. MR-UBC9-SRC1 complex: NR3C2, PPP3CA, NCOA1 [CORUM, Compleat; PMID 17105732]
13. PPP3CA-PPP3CA-RCAN1 complex: PPP3CB, RCAN1, PPP3CA [CORUM, Compleat; PMID 12809556]
14. AKAP5-PRKAR2A-PPP3CA complex: PRKAR2A, AKAP5, PPP3CA [CORUM, Compleat; PMID 12507994]
15. calcineurin complex: PPP3CB, PPP3R1, PPP3CA [Compleat; PMID 8392375, 8524402, 2558868]
16. calcineurin complex: PPP3CB, PPP3CC, PPP3R1, PPP3CA, TESC, PPP3R2, DNAAF10 [Compleat; PMID 1321337]
17. Calcineurin: PPP3R1 x2, PPP3CA x2 [CORUM, KEGG-MEDICUS, PDB, SIGNOR, SPIKE; PMID 8524402; PDB:2p6b, PDB:1aui]
18. Calcineurin-Calmodulin-AKAP5 complex, alpha-R2 variant: CALM2, AKAP5, PPP3CA, PPP3R2 [ComplexPortal; PMID 14755292, 11015619]
19. Calcineurin-Calmodulin-AKAP5 complex, alpha-R1 variant: CALM2, AKAP5, PPP3R1, PPP3CA [ComplexPortal; PMID 14755292, 11015619; PDB:3ll8, PDB:1aui]
20. Calcineurin-Calmodulin complex, alpha-R2 variant: CALM2, PPP3CA, PPP3R2 [ComplexPortal; PMID 27597899, 22343722, 17640527, 19404396, 8631904, 18384083, 15757646, 9660947, 18296442, 11123943, 14755292, 11015619, 25144868, 22688515; PDB:2jzi, PDB:2w73, PDB:2r28, PDB:4q5u]
21. Calcineurin-Calmodulin complex, alpha-R1 variant: CALM2, PPP3R1, PPP3CA [ComplexPortal; PMID 27597899, 22343722, 17640527, 19404396, 8631904, 18384083, 15757646, 9660947, 18296442, 8524402, 11123943, 14755292, 11015619, 25144868, 22688515; PDB:2jzi, PDB:2w73, PDB:2r28, PDB:1aui, PDB:4q5u]